# Procaine merethoxylline Drug Metabolism (PW132257)

Organism: Homo sapiens
Category: Metabolic

## Description
Procaine merethoxylline is a drug that is not metabolized by the human body as determined by current research and biotransformer analysis. Procaine merethoxylline passes through the liver and is then excreted from the body mainly through the kidney.

## Proteins
Solute carrier organic anion transporter family member 1B1 (SLCO1B1, Q9Y6L6)

## Compounds and other labels in the diagram
Liver; Procaine

## References
PMID 29126136